# L19_leader regulon

Organism: Streptococcus gallolyticus UCN34
Source: RegPrecise 3
Regulator type: RNA regulatory element
Size: 1 genes in 1 operons
Method: comparative genomics reconstruction; positions are relative to the first gene's start codon

Regulated operons:
Operon rplS
  Element: ACGGCTAATCCGCTG... at -55 (score 21.1)
  rplS (GALLO_1479): LSU ribosomal protein L19p

Biological process: Ribosome biogenesis
Regulator family: RF00556
Regulog: L19_leader - Streptococcaceae
